EC 1.14.17.4: aminocyclopropanecarboxylate oxidase (BRENDA) (part 1 of 4)
Reaction: 1-aminocyclopropane-1-carboxylate + ascorbate + O2 = ethylene + cyanide + dehydroascorbate + CO2 + 2 H2O
Class: Oxidoreductases > Acting on paired donors, with incorporation or reduction of molecular oxygen > With reduced ascorbate as one donor, and incorporation of one atom of oxygen into the other donor
Synonyms: 1-aminocyclopropane-1-carboxylate oxidase, 1-aminocyclopropane-1-carboxylic acid oxidase, 1-aminocyclopropane-1-carboxylic acid oxidase (gene CM-ACO1), 1-aminocyclopropane-1-carboxylic oxidase, 1-aminocyclopropyl-1-carboxylic acid oxidase, ACC oxidase, ACC oxidase 1, ACC oxidase 2, ACC-oxidase, ACCO, ACCO1, ACO, Aco1, Aco2, Aco3, ACO4, ACO6, aminocyclopropane-1-carboxylate oxidase, aminocyclopropane-2-carboxylic oxidase, AsACO, AtACO1, ethylene-forming enzyme, LeACO1, LeACO4, MD-ACO1, MD-ACO2, MD-ACO3, NsACO, oxidase, aminocyclopropanecarboxylate, PgACO, PmACO, PsACO, TR-ACO1p, TR-ACO2p, TR-ACO3p, TR-ACO4p, ZmACO
KEGG pathways: Biosynthesis of secondary metabolites; Cysteine and methionine metabolism
MetaCyc pathways: ethene biosynthesis I (plants)

Protein in Malus domestica: cv. Golden Delicious; inducible by ethylene [Dong 1992]; cv. Golden Delicious; purified enzyme [Fernandez-Maculet 1993]; cv. Golden Delicious [Mizutani 1995]; studied in [Pirrung 1999, Charng 2001, Dilley 2013a, Houben 2019]; Borkh. [Seo 2004]; ACO2 (O48882), Q00985 [Binnie 2009]; Q00985 [Dilley 2013b]
Reaction and mechanism in Malus domestica: 1-aminocyclopropane-1-carboxylate + ascorbate + O2 = ethene + cyanide + dehydroascorbate + CO2 + 2 H2O (catalytic mechanism) [Pirrung 1999, Charng 2001]; 1-aminocyclopropane-1-carboxylate + ascorbate + O2 = ethene + cyanide + dehydroascorbate + CO2 + 2 H2O (modelling studies, catalytic mechanism) [Seo 2004]; 1-aminocyclopropane-1-carboxylate + ascorbate + O2 = ethene + cyanide + dehydroascorbate + CO2 + 2 H2O (the reaction pathway incorporates cyanide as an ACCO/Fe(II) ligand after reaction turnover. The cyanide ligand is likely displaced upon binding of ACC and ascorbate to provide a binding site for oxygen) [Dilley 2013b]
Natural substrates and products in Malus domestica: 1-aminocyclopropane-1-carboxylate + ascorbate + O2 -> ethylene + cyanide + dehydroascorbate + CO2 + H2O (absolutely dependent on CO2) [Dong 1992, Fernandez-Maculet 1993]; 1-aminocyclopropane-1-carboxylate + ascorbate + O2 -> ethylene + cyanide + dehydroascorbate + CO2 + H2O [Mizutani 1995, Charng 2001, Dilley 2013a]; 1-aminocyclopropane-1-carboxylate + ascorbate + O2 -> ethylene + cyanide + dehydroascorbate + CO2 + H2O (biosynthesis of plant signalling molecule ethylene) [Pirrung 1999]; 1-aminocyclopropane-1-carboxylic acid + ascorbate + O2 -> ethylene + cyanide + dehydroascorbate + CO2 + H2O [Binnie 2009]; 1-aminocyclopropane-1-carboxylate + ascorbate + O2 -> ethylene + cyanide + dehydroascorbate + CO2 + 2 H2O [Dilley 2013b]
Substrates and products in Malus domestica: 1-aminocyclopropane-1-carboxylate + L-ascorbate + O2 -> ethylene + cyanide + dehydroascorbate + CO2 + H2O (absolutely dependent on CO2) [Dong 1992, Fernandez-Maculet 1993]; 1-aminocyclopropane-1-carboxylate + L-ascorbate + O2 -> ethylene + cyanide + dehydroascorbate + CO2 + H2O (i.e. ACC) [Dong 1992, Fernandez-Maculet 1993, Mizutani 1995, Pirrung 1999, Charng 2001]; 1-aminocyclopropane-1-carboxylate + L-ascorbate + O2 -> ethylene + cyanide + dehydroascorbate + CO2 + H2O (absolutely dependent on ascorbate) [Dong 1992]; 1-amino-2-ethylcyclopropane-1-carboxylate + L-ascorbate + O2 -> 1-butene + cyanide + dehydroascorbate + CO2 + H2O (stereoselectivity) [Pirrung 1999]; 1-amino-2-ethylcyclopropane-1-carboxylate + L-ascorbate + O2 -> 1-butene + cyanide + dehydroascorbate + CO2 + H2O (i.e. allo-coronamic acid) [Pirrung 1999]; 1-amino-2-methylcyclopropane-1-carboxylate + L-ascorbate + O2 -> ? (stereoselectivity) [Pirrung 1999]; 1-amino-2-methylcyclopropane-1-carboxylate + L-ascorbate + O2 -> ? (prefers mixture of 1R,2S-amino-2-methylcyclopropane-1-carboxylate) [Pirrung 1999]; 1-aminocyclopropane-1-carboxylate + L-ascorbate + O2 -> ethylene + cyanide + dehydroascorbate + CO2 + H2O (stereoselectivity) [Pirrung 1999, Charng 2001]; 1-aminocyclopropane-1-carboxylate + L-ascorbate + O2 -> ethylene + cyanide + dehydroascorbate + CO2 + H2O (N-hydroxyl-1-aminocyclopropane-1-carboxylate is no intermediate) [Charng 2001]; alpha-aminoisobutyric acid + L-ascorbate + O2 -> ammonia + acetone + dehydroascorbate + CO2 + H2O [Charng 2001]; D-alanine + L-ascorbate + O2 -> ? [Charng 2001]; D-alpha-aminobutyric acid + L-ascorbate + O2 -> ammonia + acetone + dehydroascorbate + CO2 + H2O [Charng 2001]; L-alanine + L-ascorbate + O2 -> ? [Charng 2001]; L-alpha-aminobutyric acid + L-ascorbate + O2 -> ammonia + acetone + dehydroascorbate + CO2 + H2O [Charng 2001]; N-hydroxy-alpha-aminoisobutyric acid + L-ascorbate + O2 -> ammonia + acetone + dehydroascorbate + CO2 + H2O [Charng 2001]; 1-amino-2-ethylcyclopropane-1-carboxylate + L-ascorbate + O2 + HCO3- -> 1-butene + cyanide + dehydroascorbate + CO2 + H2O [Seo 2004]; the enzyme becomes inactivated by fragmentation and apparently has intrinsic protease and transpeptidase activity [Dilley 2013a]; ACC oxidase amino acids Cys28, Thr157, Lys158, Arg175, Gln188, Lys199, Arg244, Ser246, Lys230, Lys292, Glu294, Glu297, Arg299, Phe300 and Glu301 are important residues affecting enzyme activity. alpha-Aminoisobutryric acid is an alternative substrate for enzyme ACCO producing acetone, ammonia and CO2 [Dilley 2013b]
Cofactors in Malus domestica: ascorbate [Dilley 2013a]; ascorbate (required for catalysis, residue Lys292 is essential for enzyme activation by ascorbate) [Dilley 2013b]
Metals and ions in Malus domestica: Fe2+ (absolutely required) [Dong 1992]; Fe2+ [Pirrung 1999, Binnie 2009]; Fe2+ (together with cosubstrate ascorbate, located in 2-His-1-carboxylate facial triad binding pocket) [Seo 2004]; Fe2+ (required for catalysis) [Dilley 2013b]
Activators (+) in Malus domestica: ascorbate (absolutely dependent on) [Dong 1992]; ascorbate (minimal 1 mM) [Dong 1992]; CO2 (absolutely dependent on) [Dong 1992, Fernandez-Maculet 1993]; CO2 (half-maximal activity at 0.5% atmospheric CO2 in vivo or 0.15 mM in the medium in vitro) [Dong 1992]; dithiothreitol (activates in presence of ascorbate, but cannot replace ascorbate) [Dong 1992]; ethylene (activation, in vivo and in vitro) [Dong 1992]; CO2 (HCO3- is not involved in activation) [Fernandez-Maculet 1993]; CO2 (pH-dependence) [Fernandez-Maculet 1993, Mizutani 1995]; CO2 (highest activity at pH 7.0) [Fernandez-Maculet 1993]; CO2 (activates) [Mizutani 1995]; Triton X-100 (2fold activation) [Mizutani 1995]; CO2 [Pirrung 1999]; 2,4-pteridinediol (i.e. lumazine, competitively activates the enzyme with respect to ascorbate) [Dilley 2013a]; bicarbonate (20 mM bicarbonate pretreatment for 20 min is sufficient to protect and activate the enzyme) [Dilley 2013a]; cyanide (the enzyme is activated by cyanide concentrations between 0.1 and 1 mM with most efficient activation at 0.5 mM) [Dilley 2013a]; alpha-aminoisobutryric acid (activates enzyme ACCO, prevents enzyme inactivation) [Dilley 2013b]; bicarbonate (activates enzyme ACCO) [Dilley 2013b]; cyanide (activates enzyme ACCO, prevents enzyme inactivation) [Dilley 2013b]; in the presence of cyanide (CN2) and alpha-aminoisobutryric acid, enzyme ACCO is activated and enzyme inactivation is prevented [Dilley 2013b]
Inhibitors (-) in Malus domestica: alpha-aminoisobutyric acid [Dong 1992]; Co2+ [Dong 1992]; cyclopropyl-1-aminocyclopropane-1-carboxylate (mechanism-based suicide activator) [Pirrung 1999]; alpha-aminoisobutyric acid (competitive to 1-aminocyclopropane-1-carboxylate) [Charng 2001]; D-alanine (competitive to 1-aminocyclopropane-1-carboxylate) [Charng 2001]; D-alpha-aminobutyric acid (competitive to 1-aminocyclopropane-1-carboxylate) [Charng 2001]; cyanide (inhibitory beyond 1 mM) [Dilley 2013a]; pyridoxal 5'-phosphate (a competitive inhibitor of enzyme ACCO with respect to ascorbate. Pyridoxal 5'-phosphate may form a Schiff base with the 1-amino group of lysine blocking a binding site for ascorbate) [Dilley 2013b]
Ki in Malus domestica: 4.2 mM for D-alpha-aminobutyric acid (pH 7.0, 30°C) [Charng 2001]; 7.5 mM for alpha-aminoisobutyric acid (pH 7.0, 30°C) [Charng 2001]; 28 mM for D-alanine (pH7.0, 30°C) [Charng 2001]
KM in Malus domestica: Km for O2 and 1-aminocyclopropane-1-carboxylate is dependent on CO2 concentration [Fernandez-Maculet 1993]; 0.23 mM for 1-aminocyclopropane-1-carboxylate (recombinant enzyme, pH 7.0, 30°C) [Charng 2001]; 14.7 mM for alpha-aminoisobutyrate (recombinant enzyme, pH 7.0, 30°C) [Charng 2001]; 0.27 mM for ascorbate (mutant S246A, pH 7.4, 30°C) [Seo 2004]; 0.34 mM for ascorbate (mutant E109D, pH 7.4, 30°C) [Seo 2004]; 0.36 mM for ascorbate (mutant S257A, pH 7.4, 30°C) [Seo 2004]; 0.38 mM for ascorbate (wild-type, pH 7.4, 30°C) [Seo 2004]; 0.82 mM for ascorbate (mutant T157A, pH 7.4, 30°C) [Seo 2004]; 0.82 mM for ascorbate (mutant V159G, pH 7.4, 30°C) [Seo 2004]; 0.92 mM for ascorbate (mutant S246G, pH 7.4, 30°C) [Seo 2004]; 0.99 mM for ascorbate (mutant R244A, pH 7.4, 30°C) [Seo 2004]; 1.2 mM for ascorbate (mutant R244K, pH 7.4, 30°C) [Seo 2004]; 1.25 mM for ascorbate (mutant R244G, pH 7.4, 30°C) [Seo 2004]; 0.08939 mM for 1-aminocyclopropane-1-carboxylic acid [Binnie 2009]; 0.2445 mM for 1-aminocyclopropane-1-carboxylic acid [Binnie 2009]; 0.401 mM for 1-aminocyclopropane-1-carboxylic acid [Binnie 2009]; 0.031 mM for 1-aminocyclopropane-1-carboxylate (mutant enzyme E301L, in 50 mM MOPS-HCl (pH 7.2), at 30°C) [Dilley 2013a]; 0.031 mM for 1-aminocyclopropane-1-carboxylate (mutant enzyme R299L, in 50 mM MOPS-HCl (pH 7.2), at 30°C) [Dilley 2013a]; 0.036 mM for 1-aminocyclopropane-1-carboxylate (mutant enzyme F300Y, in 50 mM MOPS-HCl (pH 7.2), at 30°C) [Dilley 2013a]; 0.046 mM for 1-aminocyclopropane-1-carboxylate (mutant enzyme K158R, in 50 mM MOPS-HCl (pH 7.2), at 30°C) [Dilley 2013a]; 0.047 mM for 1-aminocyclopropane-1-carboxylate (mutant enzyme R299K, in 50 mM MOPS-HCl (pH 7.2), at 30°C) [Dilley 2013a]; 0.051 mM for 1-aminocyclopropane-1-carboxylate (wild type enzyme, in 50 mM MOPS-HCl (pH 7.2), at 30°C) [Dilley 2013a]; 0.06 mM for 1-aminocyclopropane-1-carboxylate (mutant enzyme K158Q, in 50 mM MOPS-HCl (pH 7.2), at 30°C) [Dilley 2013a]; 0.062 mM for 1-aminocyclopropane-1-carboxylate (mutant enzyme C28A, in 50 mM MOPS-HCl (pH 7.2), at 30°C) [Dilley 2013a]; 0.062 mM for 1-aminocyclopropane-1-carboxylate (mutant enzyme Y251F, in 50 mM MOPS-HCl (pH 7.2), at 30°C) [Dilley 2013a]; 0.063 mM for 1-aminocyclopropane-1-carboxylate (mutant enzyme W203F, in 50 mM MOPS-HCl (pH 7.2), at 30°C) [Dilley 2013a]; 0.07 mM for 1-aminocyclopropane-1-carboxylate (mutant enzyme T157A, in 50 mM MOPS-HCl (pH 7.2), at 30°C) [Dilley 2013a]; 0.078 mM for 1-aminocyclopropane-1-carboxylate (mutant enzyme K199E, in 50 mM MOPS-HCl (pH 7.2), at 30°C) [Dilley 2013a]
KM in Malus domestica: 0.083 mM for 1-aminocyclopropane-1-carboxylate (mutant enzyme R175K, in 50 mM MOPS-HCl (pH 7.2), at 30°C) [Dilley 2013a]; 0.09 mM for 1-aminocyclopropane-1-carboxylate (mutant enzyme F187Y, in 50 mM MOPS-HCl (pH 7.2), at 30°C) [Dilley 2013a]; 0.094 mM for 1-aminocyclopropane-1-carboxylate (mutant enzyme R299H, in 50 mM MOPS-HCl (pH 7.2), at 30°C) [Dilley 2013a]; 0.129 mM for 1-aminocyclopropane-1-carboxylate (mutant enzyme F300Q, in 50 mM MOPS-HCl (pH 7.2), at 30°C) [Dilley 2013a]; 0.139 mM for 1-aminocyclopropane-1-carboxylate (mutant enzyme R175H, in 50 mM MOPS-HCl (pH 7.2), at 30°C) [Dilley 2013a]; 0.142 mM for 1-aminocyclopropane-1-carboxylate (mutant enzyme R175G, in 50 mM MOPS-HCl (pH 7.2), at 30°C) [Dilley 2013a]; 0.158 mM for 1-aminocyclopropane-1-carboxylate (mutant enzyme N216F, in 50 mM MOPS-HCl (pH 7.2), at 30°C) [Dilley 2013a]; 0.173 mM for 1-aminocyclopropane-1-carboxylate (mutant enzyme K158E, in 50 mM MOPS-HCl (pH 7.2), at 30°C) [Dilley 2013a]; 0.175 mM for 1-aminocyclopropane-1-carboxylate (mutant enzyme R244K, in 50 mM MOPS-HCl (pH 7.2), at 30°C) [Dilley 2013a]; 0.175 mM for 1-aminocyclopropane-1-carboxylate (mutant enzyme R244K/S246A, in 50 mM MOPS-HCl (pH 7.2), at 30°C) [Dilley 2013a]; 0.193 mM for 1-aminocyclopropane-1-carboxylate (mutant enzyme R175A, in 50 mM MOPS-HCl (pH 7.2), at 30°C) [Dilley 2013a]; 0.206 mM for 1-aminocyclopropane-1-carboxylate (mutant enzyme K158Q/R175Q, in 50 mM MOPS-HCl (pH 7.2), at 30°C) [Dilley 2013a]; 0.218 mM for 1-aminocyclopropane-1-carboxylate (mutant enzyme R175Q, in 50 mM MOPS-HCl (pH 7.2), at 30°C) [Dilley 2013a]; 0.245 mM for 1-aminocyclopropane-1-carboxylate (mutant enzyme R244K/S246A/T157A, in 50 mM MOPS-HCl (pH 7.2), at 30°C) [Dilley 2013a]; 0.277 mM for 1-aminocyclopropane-1-carboxylate (mutant enzyme S246A, in 50 mM MOPS-HCl (pH 7.2), at 30°C) [Dilley 2013a]; 0.279 mM for 1-aminocyclopropane-1-carboxylate (mutant enzyme K158R/R175Q, in 50 mM MOPS-HCl (pH 7.2), at 30°C) [Dilley 2013a]; 0.281 mM for 1-aminocyclopropane-1-carboxylate (mutant enzyme K158L, in 50 mM MOPS-HCl (pH 7.2), at 30°C) [Dilley 2013a]; 0.287 mM for 1-aminocyclopropane-1-carboxylate (mutant enzyme Q188N, in 50 mM MOPS-HCl (pH 7.2), at 30°C) [Dilley 2013a]; 0.379 mM for 1-aminocyclopropane-1-carboxylate (mutant enzyme R175E, in 50 mM MOPS-HCl (pH 7.2), at 30°C) [Dilley 2013a]; 0.659 mM for 1-aminocyclopropane-1-carboxylate (mutant enzyme K158Q/R175E, in 50 mM MOPS-HCl (pH 7.2), at 30°C) [Dilley 2013a]; 1.2 mM for 1-aminocyclopropane-1-carboxylate (mutant enzyme R175E/S246A, in 50 mM MOPS-HCl (pH 7.2), at 30°C) [Dilley 2013a]
KM in Malus domestica: 2.3 mM for 1-aminocyclopropane-1-carboxylate (mutant enzyme R175E/T157A, in 50 mM MOPS-HCl (pH 7.2), at 30°C) [Dilley 2013a]; Michaelis-Menten kinetics [Dilley 2013b]; 0.031 mM for 1-aminocyclopropane-1-carboxylate (recombinant His-tagged mutant E301L, pH 7.2, 20°C) [Dilley 2013b]; 0.031 mM for 1-aminocyclopropane-1-carboxylate (recombinant His-tagged mutant R299L, pH 7.2, 20°C) [Dilley 2013b]; 0.036 mM for 1-aminocyclopropane-1-carboxylate (recombinant His-tagged mutant F300Y, pH 7.2, 20°C) [Dilley 2013b]; 0.046 mM for 1-aminocyclopropane-1-carboxylate (recombinant His-tagged mutant K158R, pH 7.2, 20°C) [Dilley 2013b]; 0.047 mM for 1-aminocyclopropane-1-carboxylate (recombinant His-tagged mutant R299K, pH 7.2, 20°C) [Dilley 2013b]; 0.051 mM for 1-aminocyclopropane-1-carboxylate (recombinant His-tagged wild-type enzyme, pH 7.2, 20°C) [Dilley 2013b]; 0.06 mM for 1-aminocyclopropane-1-carboxylate (recombinant His-tagged mutant K158Q, pH 7.2, 20°C) [Dilley 2013b]; 0.062 mM for 1-aminocyclopropane-1-carboxylate (recombinant His-tagged mutant C28A, pH 7.2, 20°C) [Dilley 2013b]; 0.062 mM for 1-aminocyclopropane-1-carboxylate (recombinant His-tagged mutant P298A, pH 7.2, 20°C) [Dilley 2013b]; 0.062 mM for 1-aminocyclopropane-1-carboxylate (recombinant His-tagged mutant Y251F, pH 7.2, 20°C) [Dilley 2013b]; 0.063 mM for 1-aminocyclopropane-1-carboxylate (recombinant His-tagged mutant W203F, pH 7.2, 20°C) [Dilley 2013b]; 0.07 mM for 1-aminocyclopropane-1-carboxylate (recombinant His-tagged mutant T157A, pH 7.2, 20°C) [Dilley 2013b]; 0.083 mM for 1-aminocyclopropane-1-carboxylate (recombinant His-tagged mutant R175K, pH 7.2, 20°C) [Dilley 2013b]; 0.09 mM for 1-aminocyclopropane-1-carboxylate (recombinant His-tagged mutant F187Y, pH 7.2, 20°C) [Dilley 2013b]; 0.094 mM for 1-aminocyclopropane-1-carboxylate (recombinant His-tagged mutant R299H, pH 7.2, 20°C) [Dilley 2013b]; 0.129 mM for 1-aminocyclopropane-1-carboxylate (recombinant His-tagged mutant F300Q, pH 7.2, 20°C) [Dilley 2013b]; 0.139 mM for 1-aminocyclopropane-1-carboxylate (recombinant His-tagged mutant R175H, pH 7.2, 20°C) [Dilley 2013b]; 0.142 mM for 1-aminocyclopropane-1-carboxylate (recombinant His-tagged mutant R175G, pH 7.2, 20°C) [Dilley 2013b]; 0.158 mM for 1-aminocyclopropane-1-carboxylate (recombinant His-tagged mutant N216F, pH 7.2, 20°C) [Dilley 2013b]; 0.173 mM for 1-aminocyclopropane-1-carboxylate (recombinant His-tagged mutant K158E, pH 7.2, 20°C) [Dilley 2013b]; 0.175 mM for 1-aminocyclopropane-1-carboxylate (recombinant His-tagged mutant R244K, pH 7.2, 20°C) [Dilley 2013b]
KM in Malus domestica: 0.175 mM for 1-aminocyclopropane-1-carboxylate (recombinant His-tagged mutant R244K/S246A, pH 7.2, 20°C) [Dilley 2013b]; 0.193 mM for 1-aminocyclopropane-1-carboxylate (recombinant His-tagged mutant R175A, pH 7.2, 20°C) [Dilley 2013b]; 0.206 mM for 1-aminocyclopropane-1-carboxylate (recombinant His-tagged mutant K158Q/R175Q, pH 7.2, 20°C) [Dilley 2013b]; 0.218 mM for 1-aminocyclopropane-1-carboxylate (recombinant His-tagged mutant R175Q, pH 7.2, 20°C) [Dilley 2013b]; 0.245 mM for 1-aminocyclopropane-1-carboxylate (recombinant His-tagged mutant S246A/R244K/T157A , pH 7.2, 20°C) [Dilley 2013b]; 0.277 mM for 1-aminocyclopropane-1-carboxylate (recombinant His-tagged mutant S246A, pH 7.2, 20°C) [Dilley 2013b]; 0.279 mM for 1-aminocyclopropane-1-carboxylate (recombinant His-tagged mutant K158R/R175Q, pH 7.2, 20°C) [Dilley 2013b]; 0.281 mM for 1-aminocyclopropane-1-carboxylate (recombinant His-tagged mutant K158L, pH 7.2, 20°C) [Dilley 2013b]; 0.287 mM for 1-aminocyclopropane-1-carboxylate (recombinant His-tagged mutant Q188N, pH 7.2, 20°C) [Dilley 2013b]; 0.379 mM for 1-aminocyclopropane-1-carboxylate (recombinant His-tagged mutant R175E, pH 7.2, 20°C) [Dilley 2013b]; 0.659 mM for 1-aminocyclopropane-1-carboxylate (recombinant His-tagged mutant K158Q/R175E, pH 7.2, 20°C) [Dilley 2013b]; 1.2 mM for 1-aminocyclopropane-1-carboxylate (recombinant His-tagged mutant R175E/S246A, pH 7.2, 20°C) [Dilley 2013b]; 2.3 mM for 1-aminocyclopropane-1-carboxylate (recombinant His-tagged mutant R175E/T157A, pH 7.2, 20°C) [Dilley 2013b]
kcat in Malus domestica: 0.07 s-1 for 1-aminocyclopropane-1-carboxylate (recombinant enzyme, pH 7.0, 30°C) [Charng 2001]; 0.07 s-1 for alpha-aminoisobutyrate (recombinant enzyme, pH 7.0, 30°C) [Charng 2001]; 0.0344 s-1 for 1-aminocyclopropane-1-carboxylic acid [Binnie 2009]; 0.066 s-1 for 1-aminocyclopropane-1-carboxylic acid [Binnie 2009]; 0.0914 s-1 for 1-aminocyclopropane-1-carboxylic acid [Binnie 2009]
Specific activity in Malus domestica: 0.02 µmol/min/mg (purified enzyme) [Dong 1992]; 0.011 µmol/min/mg (purified enzyme) [Fernandez-Maculet 1993]; 0.003 µmol/min/mg (at 10 mM L-alpha-aminobutyric acid, purified recombinant enzyme) [Charng 2001]; 0.008 µmol/min/mg (at 10 mM L-alanine, purified recombinant enzyme) [Charng 2001]; 0.023 µmol/min/mg (at 10 mM D-alanine, purified recombinant enzyme) [Charng 2001]; 0.051 µmol/min/mg (at 10 mM alpha-aminoisobutyric acid, purified recombinant enzyme) [Charng 2001]; 0.059 µmol/min/mg (at 10 mM D-alpha-aminobutyric acid, purified recombinant enzyme) [Charng 2001]; 0.13 µmol/min/mg (at 10 mM 1-aminocyclopropane-1-carboxylate, purified recombinant enzyme) [Charng 2001]; 0.000000064 µmol/min/mg (recombinant His-tagged mutant R175E/T157A, pH 7.2, 20°C) [Dilley 2013b]; 0.0000024 µmol/min/mg (recombinant His-tagged mutant R175E/R244K, pH 7.2, 20°C) [Dilley 2013b]; 0.0000029 µmol/min/mg (recombinant His-tagged mutant R244K/T157A, pH 7.2, 20°C) [Dilley 2013b]; 0.0000033 µmol/min/mg (recombinant His-tagged mutant K158E, pH 7.2, 20°C) [Dilley 2013b]; 0.0000083 µmol/min/mg (recombinant His-tagged mutant R299H, pH 7.2, 20°C) [Dilley 2013b]; 0.00001 µmol/min/mg (recombinant His-tagged mutant S246A/R244K/T157A, pH 7.2, 20°C) [Dilley 2013b]; 0.000012 µmol/min/mg (recombinant His-tagged mutant K158Q/R175Q, pH 7.2, 20°C) [Dilley 2013b]; 0.000021 µmol/min/mg (recombinant His-tagged mutant K158Q/R175E, pH 7.2, 20°C) [Dilley 2013b]; 0.00004 µmol/min/mg (recombinant His-tagged mutant R299L, pH 7.2, 20°C) [Dilley 2013b]; 0.000061 µmol/min/mg (recombinant His-tagged mutant R175E/S246A, pH 7.2, 20°C) [Dilley 2013b]; 0.00007 µmol/min/mg (recombinant His-tagged mutant K158L, pH 7.2, 20°C) [Dilley 2013b]; 0.000083 µmol/min/mg (recombinant His-tagged mutant R175Q, pH 7.2, 20°C) [Dilley 2013b]; 0.00011 µmol/min/mg (recombinant His-tagged mutant K158Q, pH 7.2, 20°C) [Dilley 2013b]; 0.00015 µmol/min/mg (recombinant His-tagged mutant K158R/R175Q, pH 7.2, 20°C) [Dilley 2013b]; 0.00015 µmol/min/mg (recombinant His-tagged mutant R175H, pH 7.2, 20°C) [Dilley 2013b]; 0.00017 µmol/min/mg (recombinant His-tagged mutant R175G, pH 7.2, 20°C) [Dilley 2013b]; 0.0002 µmol/min/mg (recombinant His-tagged mutant T157A, pH 7.2, 20°C) [Dilley 2013b]; 0.00022 µmol/min/mg (recombinant His-tagged mutant K292E, pH 7.2, 20°C) [Dilley 2013b]; 0.00024 µmol/min/mg (recombinant His-tagged mutant R175E, pH 7.2, 20°C) [Dilley 2013b]; 0.00025 µmol/min/mg (recombinant His-tagged mutant K158R, pH 7.2, 20°C) [Dilley 2013b]
Specific activity in Malus domestica: 0.00028 µmol/min/mg (recombinant His-tagged mutant R175A, pH 7.2, 20°C) [Dilley 2013b]; 0.00065 µmol/min/mg (recombinant His-tagged mutant R175K, pH 7.2, 20°C) [Dilley 2013b]; 0.00092 µmol/min/mg (recombinant His-tagged mutant R244K/S246A, pH 7.2, 20°C) [Dilley 2013b]; 0.00116 µmol/min/mg (recombinant His-tagged mutant R244K, pH 7.2, 20°C) [Dilley 2013b]; 0.00128 µmol/min/mg (recombinant His-tagged mutant K292R, pH 7.2, 20°C) [Dilley 2013b]; 0.00147 µmol/min/mg (recombinant His-tagged mutant R299K, pH 7.2, 20°C) [Dilley 2013b]; 0.00174 µmol/min/mg (recombinant His-tagged mutant S246A, pH 7.2, 20°C) [Dilley 2013b]; 0.00348 µmol/min/mg (recombinant His-tagged wild-type enzyme, pH 7.2, 20°C) [Dilley 2013b]
Function in Malus domestica: metabolism (the enzyme catalyzes the final step in ethylene biosynthesis. The enzyme is involved in the ethylene signal transduction pathway not directly linked to the enzyme reaction) [Dilley 2013a]; metabolism (the enzyme catalyzes the terminal step in ethylene biosynthesis converting ACC to ethylene, cyanide, CO2, dehydroascorbate and water with inputs of Fe(II), ascorbate, bicarbonate (as activators) and oxygen) [Dilley 2013b]; the binding sites for ACC, bicarbonate and ascorbic acid for Malus domestica ACCO1 include Arg175, Arg244, Ser246, Lys158, Lys292, Arg299 and Phe300. Glu297, Phe300 and Glu301 in alpha-helix 11 are also important for the ACCO reaction. The ACC substrate has been shown to bind to ACCO/Fe(II) in a bidentate manner. ACC oxidase contains several amino acid sequence motifs for putative protein-protein interactions, phosphokinases and cysteine protease. Residue Thr157 is essential for ACCO activity in a protein structural role. Protein-protein interactions and phosphorylation studies with ACCO, overview [Dilley 2013b]; physiological function (enzyme ACCO is involved in ethylene biosynthesis. ACCO may be also involved in the ethylene signal transduction pathway not directly linked to the ACCO reaction and may playa role in signal transduction after post-translational processing by functioning as protease and as regulator of 1-aminocyclopropane-1-carboxylic acid synthase (Acs2) gene expression, overview. ACC oxidase is subject to autophosphorylaton in vitro and promotes phosphorylation of some apple fruit proteins in a ripening-dependent manner) [Dilley 2013b]; physiological function (rate-limiting step in ethylene production) [Houben 2019]
Source tissue in Malus domestica: fruit (in climacteric stage) [Dong 1992, Fernandez-Maculet 1993, Mizutani 1995]; fruit [Binnie 2009]; leaf [Binnie 2009]
Post-translational modification in Malus domestica: phosphoprotein (ACC oxidase is subject to autophosphorylaton in vitro and promotes phosphorylation of some apple fruit proteins in a ripening-dependent manner) [Dilley 2013b]
Variants in Malus domestica: R244A (enzymic activity about 20% of wild-type) [Seo 2004]; R244G (enzymic activity about 20% of wild-type) [Seo 2004]; R244K (enzymic activity about 20% of wild-type) [Seo 2004]; S246A (enzymic activity about 50% of wild-type) [Seo 2004]; S246F (enzymic activity less than 5% of wild-type) [Seo 2004]; S246G (enzymic activity about 50% of wild-type) [Seo 2004]; S246T (enzymic activity less than 5% of wild-type) [Seo 2004]; S246Y (enzymic activity less than 5% of wild-type) [Seo 2004]; S257A (KM-value similar to wild-type) [Seo 2004]; T157A (enzymic activity about 40% of wild-type) [Seo 2004]; V159G (enzymic activity about 30% of wild-type) [Seo 2004]; C133A (the mutant showsincreased activity compared to the wild type enzyme) [Dilley 2013a]; C133P (the mutant shows slightly increased activity compared to the wild type enzyme) [Dilley 2013a]; C165A (the mutant shows reduced activity compared to the wild type enzyme) [Dilley 2013a]; C28A (the mutant shows increased activity compared to the wild type enzyme) [Dilley 2013a]; E294F (the mutant shows reduced activity compared to the wild type enzyme) [Dilley 2013a]; E297L (the mutant shows strongly increased activity compared to the wild type enzyme) [Dilley 2013a]; E301D (the mutant shows reduced activity compared to the wild type enzyme) [Dilley 2013a]; E301L (the mutant shows reduced activity compared to the wild type enzyme) [Dilley 2013a]; F187Y (the mutant shows increased activity compared to the wild type enzyme) [Dilley 2013a]; F300Q (the mutant shows reduced activity compared to the wild type enzyme) [Dilley 2013a]; F300Y (the mutant shows reduced activity compared to the wild type enzyme) [Dilley 2013a]; K144E (the mutant shows reduced activity compared to the wild type enzyme) [Dilley 2013a]; K158E (the mutant shows reduced activity compared to the wild type enzyme) [Dilley 2013a]; K158L (the mutant shows reduced activity compared to the wild type enzyme) [Dilley 2013a]; K158Q (the mutant shows reduced activity compared to the wild type enzyme) [Dilley 2013a]; K158Q/R175E (the mutant shows reduced activity compared to the wild type enzyme) [Dilley 2013a]; K158Q/R175Q (the mutant shows reduced activity compared to the wild type enzyme) [Dilley 2013a]; K158R (the mutant shows reduced activity compared to the wild type enzyme) [Dilley 2013a]; K158R/R175Q (the mutant shows reduced activity compared to the wild type enzyme) [Dilley 2013a]; K172E (the mutant shows reduced activity compared to the wild type enzyme) [Dilley 2013a]
Variants in Malus domestica: K199E (the mutant shows reduced activity compared to the wild type enzyme) [Dilley 2013a]; K230E (the mutant shows reduced activity compared to the wild type enzyme) [Dilley 2013a]; K230Q (the mutant shows reduced activity compared to the wild type enzyme) [Dilley 2013a]; K230R (the mutant shows reduced activity compared to the wild type enzyme) [Dilley 2013a]; K292E (the mutant shows reduced activity compared to the wild type enzyme) [Dilley 2013a]; K292R (the mutant shows reduced activity compared to the wild type enzyme) [Dilley 2013a]; K296E (the mutant shows increased activity compared to the wild type enzyme) [Dilley 2013a]; N216F (the mutant shows reduced activity compared to the wild type enzyme) [Dilley 2013a]; P298A (the mutant shows strongly increased activity compared to the wild type enzyme) [Dilley 2013a]; Q188A (the mutant shows reduced activity compared to the wild type enzyme) [Dilley 2013a]; Q188K (the mutant shows reduced activity compared to the wild type enzyme) [Dilley 2013a]; Q188N (the mutant shows reduced activity compared to the wild type enzyme) [Dilley 2013a]; R175A (the mutant shows reduced activity compared to the wild type enzyme) [Dilley 2013a]; R175E (the mutant shows reduced activity compared to the wild type enzyme) [Dilley 2013a]; R175E/R244K (the mutant shows reduced activity compared to the wild type enzyme) [Dilley 2013a]; R175E/S246A (the mutant shows reduced activity compared to the wild type enzyme) [Dilley 2013a]; R175E/T157A (the mutant shows reduced activity compared to the wild type enzyme) [Dilley 2013a]; R175G (the mutant shows reduced activity compared to the wild type enzyme) [Dilley 2013a]; R175H (the mutant shows reduced activity compared to the wild type enzyme) [Dilley 2013a]; R175K (the mutant shows reduced activity compared to the wild type enzyme) [Dilley 2013a]; R175Q (the mutant shows reduced activity compared to the wild type enzyme) [Dilley 2013a]; R244K (the mutant is less active than the native enzyme and has a 5fold higher Km value for 1-aminocyclopropane-1-carboxylate) [Dilley 2013a]; R244K/S246A (the mutant shows reduced activity compared to the wild type enzyme) [Dilley 2013a]; R244K/S246A/T157A (the mutant shows reduced activity compared to the wild type enzyme) [Dilley 2013a]; R244K/T157A (the mutant shows reduced activity compared to the wild type enzyme) [Dilley 2013a]; R299E (inactive) [Dilley 2013a]; R299H (the mutant shows reduced activity compared to the wild type enzyme) [Dilley 2013a]
Variants in Malus domestica: R299K (the mutant shows reduced activity compared to the wild type enzyme) [Dilley 2013a]; R299L (the mutant shows reduced activity compared to the wild type enzyme) [Dilley 2013a]; S246A (the mutant is less active than the native enzyme and has a 3fold higher Km value for 1-aminocyclopropane-1-carboxylate) [Dilley 2013a]; T157A (the mutation does not affect the Km for 1-aminocyclopropane-1-carboxylate but drastically reduces enzyme activity) [Dilley 2013a]; W203F (the mutant shows reduced activity compared to the wild type enzyme) [Dilley 2013a]; Y251F (the mutant shows reduced activity compared to the wild type enzyme) [Dilley 2013a]; C133A (site-directed mutagenesis, the mutant shows reduced activity compared to the wild-type enzyme) [Dilley 2013b]; C133P (site-directed mutagenesis, the mutant shows increased activity compared to the wild-type enzyme) [Dilley 2013b]; C165A (site-directed mutagenesis, the mutant shows reduced activity compared to the wild-type enzyme) [Dilley 2013b]; C283A (site-directed mutagenesis, the mutant shows reduced activity compared to the wild-type enzyme) [Dilley 2013b]; E294F (site-directed mutagenesis, the mutant shows reduced activity compared to the wild-type enzyme) [Dilley 2013b]; E297L (site-directed mutagenesis, the mutant shows reduced activity compared to the wild-type enzyme) [Dilley 2013b]; E301D (site-directed mutagenesis, the mutant shows reduced activity compared to the wild-type enzyme) [Dilley 2013b]; E301L (site-directed mutagenesis, the mutant shows reduced activity compared to the wild-type enzyme) [Dilley 2013b]; F187Y (site-directed mutagenesis, the mutant shows increased activity compared to the wild-type enzyme) [Dilley 2013b]; F300Q (site-directed mutagenesis, the mutant shows reduced activity compared to the wild-type enzyme) [Dilley 2013b]; F300Y (site-directed mutagenesis, the mutant shows reduced activity compared to the wild-type enzyme) [Dilley 2013b]; K144E (site-directed mutagenesis, the mutant shows reduced activity compared to the wild-type enzyme) [Dilley 2013b]; K158E (site-directed mutagenesis, the mutant shows reduced activity compared to the wild-type enzyme) [Dilley 2013b]; K158L (site-directed mutagenesis, the mutant shows reduced activity compared to the wild-type enzyme) [Dilley 2013b]; K158Q (site-directed mutagenesis, the mutant shows reduced activity compared to the wild-type enzyme) [Dilley 2013b]; K158Q/R175E (site-directed mutagenesis, the mutant shows reduced activity compared to the wild-type enzyme) [Dilley 2013b]
Variants in Malus domestica: K158Q/R175Q (site-directed mutagenesis, the mutant shows reduced activity compared to the wild-type enzyme) [Dilley 2013b]; K158R (site-directed mutagenesis, the mutant shows reduced activity compared to the wild-type enzyme) [Dilley 2013b]; K158R/R175Q (site-directed mutagenesis, the mutant shows reduced activity compared to the wild-type enzyme) [Dilley 2013b]; K172E (site-directed mutagenesis, the mutant shows reduced activity compared to the wild-type enzyme) [Dilley 2013b]; K199E (site-directed mutagenesis, the mutant shows reduced activity compared to the wild-type enzyme) [Dilley 2013b]; K230Q (site-directed mutagenesis, the mutant shows reduced activity compared to the wild-type enzyme) [Dilley 2013b]; K230R (site-directed mutagenesis, the mutant shows reduced activity compared to the wild-type enzyme) [Dilley 2013b]; K230W (site-directed mutagenesis, the mutant shows reduced activity compared to the wild-type enzyme) [Dilley 2013b]; K292E (site-directed mutagenesis, the mutant shows reduced activity compared to the wild-type enzyme. The low residual activity of the Lys292Glu mutant is typically activated by bicarbonate) [Dilley 2013b]; K292R (site-directed mutagenesis, the mutant shows reduced activity compared to the wild-type enzyme) [Dilley 2013b]; K296E (site-directed mutagenesis, the mutant shows reduced activity compared to the wild-type enzyme) [Dilley 2013b]; N216F (site-directed mutagenesis, the mutant shows reduced activity compared to the wild-type enzyme) [Dilley 2013b]; P298A (site-directed mutagenesis, the mutant shows reduced activity compared to the wild-type enzyme) [Dilley 2013b]; Q188A (site-directed mutagenesis, the mutant shows reduced activity compared to the wild-type enzyme) [Dilley 2013b]; Q188K (site-directed mutagenesis, the mutant shows reduced activity compared to the wild-type enzyme) [Dilley 2013b]; Q188N (site-directed mutagenesis, the mutant shows reduced activity compared to the wild-type enzyme) [Dilley 2013b]; R175A (site-directed mutagenesis, the mutant shows reduced activity compared to the wild-type enzyme) [Dilley 2013b]; R175E (site-directed mutagenesis, the mutant shows reduced activity compared to the wild-type enzyme) [Dilley 2013b]; R175E/R244K (site-directed mutagenesis, the mutant shows reduced activity compared to the wild-type enzyme) [Dilley 2013b]; R175E/S146A (site-directed mutagenesis, the mutant shows reduced activity compared to the wild-type enzyme) [Dilley 2013b]; R175E/T157A (site-directed mutagenesis, almost inactive mutant) [Dilley 2013b]

References:
[Dong 1992] Dong, J.G.; Fernandez-Maculet, J.C.; Yang, S.F. Purification and characterization of 1-aminocyclopropane-1-carboxylate oxidase from apple fruit (1992), Proc. Natl. Acad. Sci. USA, 89, 9789-9793.
[Fernandez-Maculet 1993] Fernandez-Maculet, J.C.; Dong, J.G.; Yang, S.F. Activation of 1-aminocyclopropane-1-carboxylate oxidase by carbon dioxide (1993), Biochem. Biophys. Res. Commun., 193, 1168-1173.
[Mizutani 1995] Mizutani, F.; Dong, J.G.; Yang, S.F. Effect of pH on CO2-activated 1-aminocyclopropane-1-carboxylate oxidase activity from apple fruit (1995), Phytochemistry, 39, 751-755.
[Pirrung 1999] Pirrung, M.C. Ethylene biosynthesis from 1-aminocyclopropanecarboxylic acid (1999), Acc. Chem. Res., 32, 711-718.
[Charng 2001] Charng, Y.; Chou, S.J.; Jiaang, W.T.; Chen, S.T.; Yang, S.F. The catalytic mechanism of 1-aminocyclopropane-1-carboxylic acid oxidase (2001), Arch. Biochem. Biophys., 385, 179-185.
[Seo 2004] Seo, Y.S.; Yoo, A.; Jung, J.; Sung, S.K.; Yang, D.R.; Kim, W.T.; Lee, W. The active site and substrate-binding mode of 1-aminocyclopropane-1-carboxylate oxidase determined by site-directed mutagenesis and comparative modeling studies (2004), Biochem. J., 380, 339-346.
[Binnie 2009] Binnie, J.E.; McManus, M.T. Characterization of the 1-aminocyclopropane-1-carboxylic acid (ACC) oxidase multigene family of Malus domestica Borkh (2009), Phytochemistry, 70, 348-360.
[Dilley 2013a] Dilley, D.R.; Wang, Z.; Kadirjan-Kalbach, D.K.; Ververidis, F.; Beaudry, R.; Padmanabhan, K. 1-Aminocyclopropane-1-carboxylic acid oxidase reaction mechanism and putative post-translational activities of the ACCO protein (2013), AoB plants, 5, plt031.
[Dilley 2013b] Dilley, D.R.; Wang, Z.; Kadirjan-Kalbach, D.K.; Ververidis, F.; Beaudry, R.; Padmanabhan, K. 1-Aminocyclopropane-1-carboxylic acid oxidase reaction mechanism and putative post-translational activities of the ACCO protein (2013), AoB Plants, 5, plt03 .
[Houben 2019] Houben, M.; Van de Poel, B. 1-Aminocyclopropane-1-carboxylic acid oxidase (ACO) the enzyme that makes the plant hormone ethylene (2019), Front. Plant Sci., 10, 695.